RSL3 compound
Homo sapiens, Comparative Toxicogenomics Database, MeSH C587550

RSL3 compound results in decreased expression of protein:
- FASN, MKI67, SREBF1 (PMID 39309439)

RSL3 compound results in increased cleavage of protein:
- CASP3, PARP1 (PMID 30804470)

RSL3 compound results in increased expression of protein:
- H2AX (PMID 30804470)
- SIRT3 (PMID 39291655)

RSL3 compound results in increased expression of mRNA:
- PTGS2 (PMID 24439385)
- SIRT3 (PMID 39291655)

RSL3 compound results in decreased activity of protein:
- GPX4 (PMID 24439385)

Interactions in context:
- darolutamide promotes the reaction [RSL3 compound results in decreased expression of FASN protein] (PMID 39309439)
- RSL3 compound promotes the reaction [darolutamide results in decreased expression of FASN protein] (PMID 39309439)
- GPX4 protein results in decreased susceptibility to RSL3 compound (PMID 24439385)
- RSL3 compound promotes the reaction [mono-(2-ethylhexyl)phthalate results in decreased expression of GPX4 protein] (PMID 36438553)
- HRAS protein modified form results in increased susceptibility to RSL3 compound (PMID 18355723)
- darolutamide promotes the reaction [RSL3 compound results in decreased expression of MKI67 protein] (PMID 39309439)
- RSL3 compound promotes the reaction [darolutamide results in decreased expression of MKI67 protein] (PMID 39309439)
- NFE2L2 protein affects the susceptibility to RSL3 compound (PMID 38636790)
- RSL3 compound promotes the reaction [mono-(2-ethylhexyl)phthalate results in decreased expression of NFE2L2 protein] (PMID 36438553)
- Deferoxamine inhibits the reaction [RSL3 compound results in increased expression of SIRT3 mRNA] (PMID 39291655)
- Deferoxamine inhibits the reaction [RSL3 compound results in increased expression of SIRT3 protein] (PMID 39291655)
- ferrostatin-1 inhibits the reaction [RSL3 compound results in increased expression of SIRT3 mRNA] (PMID 39291655)
- ferrostatin-1 inhibits the reaction [RSL3 compound results in increased expression of SIRT3 protein] (PMID 39291655)
- RSL3 compound promotes the reaction [mono-(2-ethylhexyl)phthalate results in decreased expression of SLC7A11 protein] (PMID 36438553)
- darolutamide promotes the reaction [RSL3 compound results in decreased expression of SREBF1 protein] (PMID 39309439)
- RSL3 compound promotes the reaction [darolutamide results in decreased expression of SREBF1 protein] (PMID 39309439)
- TXNRD1 protein affects the susceptibility to RSL3 compound (PMID 38636790)

Effects on cell and tissue processes:
- 6-hydroxy-2,5,7,8-tetramethylchroman-2-carboxylic acid inhibits the reaction [RSL3 compound results in increased apoptotic process], in Kidney Tubules, Proximal, Cell Line, Transformed (PMID 30804470)
- benzyloxycarbonylvalyl-alanyl-aspartyl fluoromethyl ketone inhibits the reaction [RSL3 compound results in increased apoptotic process], in Kidney Tubules, Proximal, Cell Line, Transformed (PMID 30804470)
- Deferoxamine inhibits the reaction [RSL3 compound results in increased apoptotic process], in Kidney Tubules, Proximal, Cell Line, Transformed (PMID 30804470)
- ferrostatin-1 inhibits the reaction [RSL3 compound results in increased apoptotic process], in Kidney Tubules, Proximal, Cell Line, Transformed (PMID 30804470)
- NecroX-5 inhibits the reaction [RSL3 compound results in increased apoptotic process], in Kidney Tubules, Proximal, Cell Line, Transformed (PMID 30804470)
- RSL3 compound results in increased apoptotic process, in Kidney Tubules, Proximal, Cell Line, Transformed (PMID 30804470)
- U 0126 inhibits the reaction [RSL3 compound results in increased apoptotic process], in Kidney Tubules, Proximal, Cell Line, Transformed (PMID 30804470)
- 2-hydroxy-1-naphthylaldehyde isonicotinoyl hydrazone inhibits the reaction [RSL3 compound results in increased cell death], in Fibroblasts, Cell Line, Tumor (PMID 18355723)
- Deferoxamine inhibits the reaction [RSL3 compound results in increased cell death], in Connective Tissue, Cell Line, Tumor (PMID 18355723)
- Deferoxamine inhibits the reaction [RSL3 compound results in increased cell death], in Fibroblasts, Cell Line, Tumor (PMID 18355723)
- ferrostatin-1 inhibits the reaction [RSL3 compound results in increased cell death], in Brain, Cell Line, Tumor (PMID 29938581)
- HRAS protein affects the reaction [RSL3 compound results in increased cell death], in Lung, Cell Line, Tumor (PMID 18355723)
- [HRAS protein modified form results in increased susceptibility to RSL3 compound] which results in increased cell death, in Fibroblasts, Cell Line, Tumor (PMID 18355723)
- KRAS protein affects the reaction [RSL3 compound results in increased cell death], in Lung, Cell Line, Tumor (PMID 18355723)
- NRAS protein affects the reaction [RSL3 compound results in increased cell death], in Lung, Cell Line, Tumor (PMID 18355723)
- [Patulin co-treated with RSL3 compound] results in increased cell death, in HEK293 Cells (PMID 35772596)
- [Patulin co-treated with RSL3 compound] results in increased cell death, in Kidney Tubules, Proximal, Cell Line, Transformed (PMID 35772596)
- RSL3 compound results in increased cell death, in Lung, Cell Line, Tumor (PMID 18355723)
- RSL3 compound results in increased cell death, in Fibroblasts, Cell Line, Tumor (PMID 18355723)
- RSL3 compound results in increased cell death, in Brain, Cell Line, Tumor (PMID 29938581)
- SU 6656 inhibits the reaction [RSL3 compound results in increased cell death], in Connective Tissue, Cell Line, Tumor (PMID 18355723)
- SU 6656 inhibits the reaction [RSL3 compound results in increased cell death], in Fibroblasts, Cell Line, Tumor (PMID 18355723)
- U 0126 inhibits the reaction [RSL3 compound results in increased cell death], in Connective Tissue, Cell Line, Tumor (PMID 18355723)
- U 0126 inhibits the reaction [RSL3 compound results in increased cell death], in Fibroblasts, Cell Line, Tumor (PMID 18355723)
- Vitamin E inhibits the reaction [RSL3 compound results in increased cell death], in Connective Tissue, Cell Line, Tumor (PMID 18355723)
- Vitamin E inhibits the reaction [RSL3 compound results in increased cell death], in Fibroblasts, Cell Line, Tumor (PMID 18355723)
- 2-hydroxy-1-naphthylaldehyde isonicotinoyl hydrazone inhibits the reaction [RSL3 compound results in decreased cell growth], in Fibroblasts, Cell Line, Tumor (PMID 18355723)
- darolutamide promotes the reaction [RSL3 compound results in decreased cell growth], in Prostate, Cell Line, Tumor (PMID 39309439)
- Deferoxamine inhibits the reaction [RSL3 compound results in decreased cell growth], in Connective Tissue, Cell Line, Tumor (PMID 18355723)
- Deferoxamine inhibits the reaction [RSL3 compound results in decreased cell growth], in Fibroblasts, Cell Line, Tumor (PMID 18355723)
- FH protein inhibits the reaction [RSL3 compound results in decreased cell growth], in Kidney, Cell Line, Tumor (PMID 29917289)
- [GPX4 protein results in decreased susceptibility to RSL3 compound] which results in increased cell growth, in Connective Tissue, Cell Line, Tumor (PMID 24439385)
- HRAS protein affects the reaction [RSL3 compound results in decreased cell growth], in Lung, Cell Line, Tumor (PMID 18355723)
- [HRAS protein modified form results in increased susceptibility to RSL3 compound] which results in decreased cell growth, in Fibroblasts, Cell Line, Tumor (PMID 18355723)
- KRAS protein affects the reaction [RSL3 compound results in decreased cell growth], in Lung, Cell Line, Tumor (PMID 18355723)
- NRAS protein affects the reaction [RSL3 compound results in decreased cell growth], in Lung, Cell Line, Tumor (PMID 18355723)
- RSL3 compound promotes the reaction [darolutamide results in decreased cell growth], in Prostate, Cell Line, Tumor (PMID 39309439)
- RSL3 compound results in decreased cell growth, in Kidney, Cell Line, Tumor (PMID 29917289)
- RSL3 compound results in decreased cell growth, in Skin, Cell Line, Tumor (PMID 24439385)
- RSL3 compound results in decreased cell growth, in Lung, Cell Line, Tumor (PMID 18355723)
- RSL3 compound results in decreased cell growth, in Fibroblasts, Cell Line, Tumor (PMID 18355723)
- RSL3 compound results in decreased cell growth, in Prostate, Cell Line, Tumor (PMID 39309439)
- SU 6656 inhibits the reaction [RSL3 compound results in decreased cell growth], in Connective Tissue, Cell Line, Tumor (PMID 18355723)
- SU 6656 inhibits the reaction [RSL3 compound results in decreased cell growth], in Fibroblasts, Cell Line, Tumor (PMID 18355723)
- U 0126 inhibits the reaction [RSL3 compound results in decreased cell growth], in Connective Tissue, Cell Line, Tumor (PMID 18355723)
- U 0126 inhibits the reaction [RSL3 compound results in decreased cell growth], in Fibroblasts, Cell Line, Tumor (PMID 18355723)
- Vitamin E inhibits the reaction [RSL3 compound results in decreased cell growth], in Connective Tissue, Cell Line, Tumor (PMID 18355723)
- Vitamin E inhibits the reaction [RSL3 compound results in decreased cell growth], in Fibroblasts, Cell Line, Tumor (PMID 18355723)
- darolutamide promotes the reaction [RSL3 compound results in decreased cell population proliferation], in Prostate, Cell Line, Tumor (PMID 39309439)
- NNMT protein affects the reaction [RSL3 compound results in decreased cell population proliferation], in Hep G2 Cells (PMID 39983889)
- RSL3 compound promotes the reaction [darolutamide results in decreased cell population proliferation], in Prostate, Cell Line, Tumor (PMID 39309439)
- RSL3 compound promotes the reaction [[TVB-3664 co-treated with dabrafenib] results in decreased cell population proliferation], in Melanocytes, Cell Line, Tumor (PMID 37072838)
- RSL3 compound promotes the reaction [[TVB-3664 co-treated with trametinib] results in decreased cell population proliferation], in Melanocytes, Cell Line, Tumor (PMID 37072838)
- RSL3 compound results in decreased cell population proliferation, in Prostate, Cell Line, Tumor (PMID 39309439)
- RSL3 compound results in decreased cell population proliferation, in Hep G2 Cells (PMID 39983889)
- NNMT protein affects the reaction [[RSL3 compound affects cellular iron ion homeostasis] which results in increased abundance of Iron], in Hep G2 Cells (PMID 39983889)
- RSL3 compound affects cellular iron ion homeostasis, in Hep G2 Cells (PMID 39983889)
- [RSL3 compound affects cellular iron ion homeostasis] which results in increased abundance of Iron, in Hep G2 Cells (PMID 39983889)
- ATG16L1 protein affects the reaction [RSL3 compound results in decreased cellular metabolic process], in Tongue, Cell Line, Tumor (PMID 40009568)
- ATG16L1 protein affects the reaction [SIRT3 protein promotes the reaction [RSL3 compound results in decreased cellular metabolic process]], in Tongue, Cell Line, Tumor (PMID 40009568)
- darolutamide promotes the reaction [RSL3 compound results in decreased cellular metabolic process], in Prostate, Cell Line, Tumor (PMID 39309439)
- Deferoxamine inhibits the reaction [RSL3 compound promotes the reaction [Patulin results in decreased cellular metabolic process]], in Kidney Tubules, Proximal, Cell Line, Transformed (PMID 35772596)
- Deferoxamine inhibits the reaction [RSL3 compound promotes the reaction [Patulin results in decreased cellular metabolic process]], in HEK293 Cells (PMID 35772596)
- ferrostatin-1 inhibits the reaction [RSL3 compound promotes the reaction [Patulin results in decreased cellular metabolic process]], in Kidney Tubules, Proximal, Cell Line, Transformed (PMID 35772596)
- ferrostatin-1 inhibits the reaction [RSL3 compound promotes the reaction [Patulin results in decreased cellular metabolic process]], in HEK293 Cells (PMID 35772596)
- liproxstatin-1 inhibits the reaction [RSL3 compound promotes the reaction [Patulin results in decreased cellular metabolic process]], in Kidney Tubules, Proximal, Cell Line, Transformed (PMID 35772596)
- liproxstatin-1 inhibits the reaction [RSL3 compound promotes the reaction [Patulin results in decreased cellular metabolic process]], in HEK293 Cells (PMID 35772596)
- liproxstatin-1 inhibits the reaction [RSL3 compound results in decreased cellular metabolic process], in Tongue, Cell Line, Tumor (PMID 40009568)
- NNMT protein affects the reaction [RSL3 compound results in decreased cellular metabolic process], in Hep G2 Cells (PMID 39983889)
- RSL3 compound promotes the reaction [arenobufagin results in decreased cellular metabolic process], in Neuroglia, Cell Line, Tumor (PMID 39617010)
- RSL3 compound promotes the reaction [darolutamide results in decreased cellular metabolic process], in Prostate, Cell Line, Tumor (PMID 39309439)
- RSL3 compound promotes the reaction [Patulin results in decreased cellular metabolic process], in Kidney Tubules, Proximal, Cell Line, Transformed (PMID 35772596)
- RSL3 compound promotes the reaction [Patulin results in decreased cellular metabolic process], in HEK293 Cells (PMID 35772596)
- RSL3 compound results in decreased cellular metabolic process, in Hep G2 Cells (PMID 31323261, 39983889)
- RSL3 compound results in decreased cellular metabolic process, in Prostate, Cell Line, Tumor (PMID 39309439)
- RSL3 compound results in decreased cellular metabolic process, in Tongue, Cell Line, Tumor (PMID 40009568)
- SESN2 protein inhibits the reaction [RSL3 compound results in decreased cellular metabolic process], in Hep G2 Cells (PMID 31323261)
- SIRT3 protein promotes the reaction [RSL3 compound results in decreased cellular metabolic process], in Tongue, Cell Line, Tumor (PMID 40009568)
- FH protein inhibits the reaction [RSL3 compound results in increased ferroptosis], in Kidney, Cell Line, Tumor (PMID 29917289)
- RSL3 compound results in increased ferroptosis, in Kidney, Cell Line, Tumor (PMID 29917289)
- RSL3 compound results in increased ferroptosis, in Skin, Cell Line, Tumor (PMID 24439385)
- dorsomorphin inhibits the reaction [SIRT3 protein promotes the reaction [RSL3 compound results in increased iron import into cell]], in HCT116 Cells (PMID 39291655)
- Resveratrol inhibits the reaction [RSL3 compound results in increased iron import into cell], in Hep G2 Cells (PMID 37419272)
- RSL3 compound results in increased iron import into cell, in Hep G2 Cells (PMID 37419272)
- RSL3 compound results in increased iron import into cell, in Kidney, Kidney Tubules, Cell Line (PMID 39353481)
- Sirolimus inhibits the reaction [SIRT3 protein promotes the reaction [RSL3 compound results in increased iron import into cell]], in HCT116 Cells (PMID 39291655)
- SIRT3 protein promotes the reaction [RSL3 compound results in increased iron import into cell], in HCT116 Cells (PMID 39291655)
- SLC7A11 protein inhibits the reaction [SIRT3 protein promotes the reaction [RSL3 compound results in increased iron import into cell]], in HCT116 Cells (PMID 39291655)
- [Patulin co-treated with RSL3 compound] affects iron ion homeostasis, in Kidney Tubules, Proximal, Cell Line, Transformed (PMID 35772596)
- [Patulin co-treated with RSL3 compound] affects iron ion homeostasis, in HEK293 Cells (PMID 35772596)
- [[Patulin co-treated with RSL3 compound] affects iron ion homeostasis] which results in increased abundance of Iron, in Kidney Tubules, Proximal, Cell Line, Transformed (PMID 35772596)
- [[Patulin co-treated with RSL3 compound] affects iron ion homeostasis] which results in increased abundance of Iron, in HEK293 Cells (PMID 35772596)
- RSL3 compound affects iron ion homeostasis, in Kidney Tubules, Proximal, Cell Line, Transformed (PMID 35772596)
- RSL3 compound affects iron ion homeostasis, in HEK293 Cells (PMID 35772596)
- [RSL3 compound affects iron ion homeostasis] which results in increased abundance of Iron, in Kidney Tubules, Proximal, Cell Line, Transformed (PMID 35772596)
- [RSL3 compound affects iron ion homeostasis] which results in increased abundance of Iron, in HEK293 Cells (PMID 35772596)
- RSL3 compound results in increased lipid catabolic process, in Skin, Cell Line, Tumor (PMID 24439385)
- RSL3 compound results in increased lipid catabolic process, in B-Lymphocytes, Cell Line, Tumor (PMID 24439385)
- ATG16L1 protein affects the reaction [[RSL3 compound results in increased lipid oxidation] which results in increased abundance of Malondialdehyde], in Tongue, Cell Line, Tumor (PMID 40009568)
- ATG16L1 protein affects the reaction [SIRT3 protein promotes the reaction [[RSL3 compound results in increased lipid oxidation] which results in increased abundance of Malondialdehyde]], in Tongue, Cell Line, Tumor (PMID 40009568)
- darolutamide promotes the reaction [[RSL3 compound results in increased lipid oxidation] which results in increased abundance of 4-hydroxy-2-nonenal], in Prostate, Cell Line, Tumor (PMID 39309439)
- liproxstatin-1 inhibits the reaction [[RSL3 compound results in increased lipid oxidation] which results in increased abundance of Malondialdehyde], in Tongue, Cell Line, Tumor (PMID 40009568)
- NNMT protein affects the reaction [[RSL3 compound results in increased lipid oxidation] which results in increased abundance of Lipid Peroxides], in Hep G2 Cells (PMID 39983889)
- [Patulin co-treated with RSL3 compound] affects lipid oxidation, in Kidney Tubules, Proximal, Cell Line, Transformed (PMID 35772596)
- [Patulin co-treated with RSL3 compound] affects lipid oxidation, in HEK293 Cells (PMID 35772596)
- [[Patulin co-treated with RSL3 compound] affects lipid oxidation] which results in increased abundance of Lipid Peroxides, in Kidney Tubules, Proximal, Cell Line, Transformed (PMID 35772596)
- [[Patulin co-treated with RSL3 compound] affects lipid oxidation] which results in increased abundance of Lipid Peroxides, in HEK293 Cells (PMID 35772596)
- RSL3 compound affects lipid oxidation, in Kidney Tubules, Proximal, Cell Line, Transformed (PMID 35772596)
- [RSL3 compound affects lipid oxidation] which results in increased abundance of Lipid Peroxides, in Kidney Tubules, Proximal, Cell Line, Transformed (PMID 35772596)
- RSL3 compound promotes the reaction [[darolutamide results in increased lipid oxidation] which results in increased abundance of 4-hydroxy-2-nonenal], in Prostate, Cell Line, Tumor (PMID 39309439)
- RSL3 compound promotes the reaction [[darolutamide results in increased lipid oxidation] which results in increased abundance of Malondialdehyde], in Prostate, Cell Line, Tumor (PMID 39309439)
- RSL3 compound results in increased lipid oxidation, in Prostate, Cell Line, Tumor (PMID 39309439)
- RSL3 compound results in increased lipid oxidation, in Tongue, Cell Line, Tumor (PMID 40009568)
- RSL3 compound results in increased lipid oxidation, in Hep G2 Cells (PMID 39983889)
- [RSL3 compound results in increased lipid oxidation] which results in increased abundance of 4-hydroxy-2-nonenal, in Prostate, Cell Line, Tumor (PMID 39309439)
- [RSL3 compound results in increased lipid oxidation] which results in increased abundance of Lipid Peroxides, in Hep G2 Cells (PMID 39983889)
- [RSL3 compound results in increased lipid oxidation] which results in increased abundance of Malondialdehyde, in Prostate, Cell Line, Tumor (PMID 39309439)
- [RSL3 compound results in increased lipid oxidation] which results in increased abundance of Malondialdehyde, in Tongue, Cell Line, Tumor (PMID 40009568)
- SIRT3 protein promotes the reaction [[RSL3 compound results in increased lipid oxidation] which results in increased abundance of Malondialdehyde], in Tongue, Cell Line, Tumor (PMID 40009568)
- Resveratrol inhibits the reaction [RSL3 compound results in increased positive regulation of ferroptosis], in Hep G2 Cells (PMID 37419272)
- RSL3 compound results in increased positive regulation of ferroptosis, in Hep G2 Cells (PMID 37419272)
- dorsomorphin inhibits the reaction [SIRT3 protein promotes the reaction [RSL3 compound results in increased positive regulation of lipid catabolic process]], in HCT116 Cells (PMID 39291655)
- Sirolimus inhibits the reaction [SIRT3 protein promotes the reaction [RSL3 compound results in increased positive regulation of lipid catabolic process]], in HCT116 Cells (PMID 39291655)
- SIRT3 protein promotes the reaction [RSL3 compound results in increased positive regulation of lipid catabolic process], in HCT116 Cells (PMID 39291655)
- SLC7A11 protein inhibits the reaction [SIRT3 protein promotes the reaction [RSL3 compound results in increased positive regulation of lipid catabolic process]], in HCT116 Cells (PMID 39291655)
- dorsomorphin inhibits the reaction [SIRT3 protein promotes the reaction [RSL3 compound results in increased positive regulation of reactive oxygen species biosynthetic process]], in HCT116 Cells (PMID 39291655)
- Resveratrol inhibits the reaction [RSL3 compound results in increased positive regulation of reactive oxygen species biosynthetic process], in Hep G2 Cells (PMID 37419272)
- RSL3 compound promotes the reaction [mono-(2-ethylhexyl)phthalate results in increased positive regulation of reactive oxygen species biosynthetic process], in Hep G2 Cells (PMID 36438553)
- RSL3 compound results in increased positive regulation of reactive oxygen species biosynthetic process, in Hep G2 Cells (PMID 37419272)
- RSL3 compound results in increased positive regulation of reactive oxygen species biosynthetic process, in Kidney, Kidney Tubules, Cell Line (PMID 39353481)
- Sirolimus inhibits the reaction [SIRT3 protein promotes the reaction [RSL3 compound results in increased positive regulation of reactive oxygen species biosynthetic process]], in HCT116 Cells (PMID 39291655)
- SIRT3 protein promotes the reaction [RSL3 compound results in increased positive regulation of reactive oxygen species biosynthetic process], in HCT116 Cells (PMID 39291655)
- SLC7A11 protein inhibits the reaction [SIRT3 protein promotes the reaction [RSL3 compound results in increased positive regulation of reactive oxygen species biosynthetic process]], in HCT116 Cells (PMID 39291655)
- RSL3 compound results in increased reactive oxygen species biosynthetic process, in Hep G2 Cells (PMID 31323261)
- SESN2 protein inhibits the reaction [RSL3 compound results in increased reactive oxygen species biosynthetic process], in Hep G2 Cells (PMID 31323261)
- ATG16L1 protein affects the reaction [[RSL3 compound results in increased reactive oxygen species metabolic process] which results in increased abundance of Reactive Oxygen Species], in Tongue, Cell Line, Tumor (PMID 40009568)
- ATG16L1 protein affects the reaction [SIRT3 protein promotes the reaction [RSL3 compound inhibits the reaction [[Sorafenib results in increased reactive oxygen species metabolic process] which results in increased abundance of Reactive Oxygen Species]]], in Tongue, Cell Line, Tumor (PMID 40009568)
- liproxstatin-1 inhibits the reaction [[RSL3 compound results in increased reactive oxygen species metabolic process] which results in increased abundance of Reactive Oxygen Species], in Tongue, Cell Line, Tumor (PMID 40009568)
- RSL3 compound results in increased reactive oxygen species metabolic process, in Tongue, Cell Line, Tumor (PMID 40009568)
- [RSL3 compound results in increased reactive oxygen species metabolic process] which results in increased abundance of Reactive Oxygen Species, in Tongue, Cell Line, Tumor (PMID 40009568)
- SIRT3 protein promotes the reaction [RSL3 compound inhibits the reaction [[Sorafenib results in increased reactive oxygen species metabolic process] which results in increased abundance of Reactive Oxygen Species]], in Tongue, Cell Line, Tumor (PMID 40009568)
